Serine metabolism in Homo sapiens
Subsystem of Bordbar2011_TissueSpecific-Adipocyte_MetabolicNetwork (BioModels MODEL1111070000), a genome-scale metabolic model of Homo sapiens. It holds 1 reaction and 2 genes.

1. glycine hydroxymethyltransferase (GHMT)
   L-Serine + 5,6,7,8-Tetrahydrofolate <-> Glycine + H2O + 5,10-Methylenetetrahydrofolate  (cytoplasm)
   Genes: NM_004169.3 or NM_148918.1